Schematic diagram representing mitophagy and altered expression of mitophagy regulators in LPS-induced ALI
Bcl-2 Proteins Regulate Mitophagy in Lipopolysaccharide-Induced Acute Lung Injury via PINK1/Parkin Signaling Pathway. Zhihao Zhang, et al. Oxid Med Cell Longev. 2020;2020:6579696. PMC7054785, F7

Schematic diagram representing mitophagy and altered expression of mitophagy regulators in LPS-induced ALI. Under LPS stimulation, Bcl-2 expression is downregulated and Bad expression is upregulated. With mitochondrial membrane potential dissipation, cell apoptosis and mitophagy were initiated through the activation of the PINK1/Parkin pathway, leading to ALI. Bcl-2 functions to inhibit the recruitment of Parkin from the cytoplasm to the mitochondria by direct interaction with Parkin, while Bad exerts direct inhibition of the antimitophagic protein Bcl-2.

Text mining of the figure suggests these Mus musculus genes: bd, Bad, Bel
